# Glycerol-3-phosphate dehydrogenase [NAD+], cytoplasmic (gene GPD1, UniProt Q5EA88, BMDBP00931) (part 5 of 47)

Organism: Bos taurus

## Pathways
Cardiolipin Biosynthesis CL(16:1(9Z)/22:6(4Z,7Z,10Z,13Z,16Z,19Z)/22:5(4Z,7Z,10Z,13Z,16Z)/22:6(4Z,7Z,10Z,13Z,16Z,19Z)) (SMP0078112); Cardiolipin Biosynthesis CL(16:1(9Z)/22:6(4Z,7Z,10Z,13Z,16Z,19Z)/22:5(7Z,10Z,13Z,16Z,19Z)/16:1(9Z)) (SMP0078113); Cardiolipin Biosynthesis CL(16:1(9Z)/22:6(4Z,7Z,10Z,13Z,16Z,19Z)/22:5(7Z,10Z,13Z,16Z,19Z)/22:5(4Z,7Z,10Z,13Z,16Z)) (SMP0078114); Cardiolipin Biosynthesis CL(16:1(9Z)/22:6(4Z,7Z,10Z,13Z,16Z,19Z)/22:5(7Z,10Z,13Z,16Z,19Z)/22:5(7Z,10Z,13Z,16Z,19Z)) (SMP0078115); Cardiolipin Biosynthesis CL(16:1(9Z)/22:6(4Z,7Z,10Z,13Z,16Z,19Z)/22:5(7Z,10Z,13Z,16Z,19Z)/22:6(4Z,7Z,10Z,13Z,16Z,19Z)) (SMP0078116); Cardiolipin Biosynthesis CL(16:1(9Z)/22:6(4Z,7Z,10Z,13Z,16Z,19Z)/22:6(4Z,7Z,10Z,13Z,16Z,19Z)/16:0) (SMP0078117); Cardiolipin Biosynthesis CL(16:1(9Z)/22:6(4Z,7Z,10Z,13Z,16Z,19Z)/22:6(4Z,7Z,10Z,13Z,16Z,19Z)/16:1(9Z)) (SMP0078118); Cardiolipin Biosynthesis CL(16:1(9Z)/22:6(4Z,7Z,10Z,13Z,16Z,19Z)/22:6(4Z,7Z,10Z,13Z,16Z,19Z)/18:0) (SMP0078119); Cardiolipin Biosynthesis CL(16:1(9Z)/22:6(4Z,7Z,10Z,13Z,16Z,19Z)/22:6(4Z,7Z,10Z,13Z,16Z,19Z)/18:1(11Z)) (SMP0078120); Cardiolipin Biosynthesis CL(16:1(9Z)/22:6(4Z,7Z,10Z,13Z,16Z,19Z)/22:6(4Z,7Z,10Z,13Z,16Z,19Z)/18:1(9Z)) (SMP0078121); Cardiolipin Biosynthesis CL(16:1(9Z)/22:6(4Z,7Z,10Z,13Z,16Z,19Z)/22:6(4Z,7Z,10Z,13Z,16Z,19Z)/18:2(9Z,12Z)) (SMP0078122); Cardiolipin Biosynthesis CL(16:1(9Z)/22:6(4Z,7Z,10Z,13Z,16Z,19Z)/22:6(4Z,7Z,10Z,13Z,16Z,19Z)/20:4(5Z,8Z,11Z,14Z)) (SMP0078123); Cardiolipin Biosynthesis CL(16:1(9Z)/22:6(4Z,7Z,10Z,13Z,16Z,19Z)/22:6(4Z,7Z,10Z,13Z,16Z,19Z)/22:5(4Z,7Z,10Z,13Z,16Z)) (SMP0078124); Cardiolipin Biosynthesis CL(16:1(9Z)/22:6(4Z,7Z,10Z,13Z,16Z,19Z)/22:6(4Z,7Z,10Z,13Z,16Z,19Z)/22:5(7Z,10Z,13Z,16Z,19Z)) (SMP0078125); Cardiolipin Biosynthesis CL(16:1(9Z)/22:6(4Z,7Z,10Z,13Z,16Z,19Z)/22:6(4Z,7Z,10Z,13Z,16Z,19Z)/22:6(4Z,7Z,10Z,13Z,16Z,19Z)) (SMP0078126); Cardiolipin Biosynthesis CL(18:0/16:0/16:1(9Z)/16:0) (SMP0078127); Cardiolipin Biosynthesis CL(18:0/16:0/16:1(9Z)/16:1(9Z)) (SMP0078128); Cardiolipin Biosynthesis CL(18:0/16:0/16:1(9Z)/18:0) (SMP0078129); Cardiolipin Biosynthesis CL(18:0/16:0/18:0/16:0) (SMP0078130); Cardiolipin Biosynthesis CL(18:0/16:0/18:0/16:1(9Z)) (SMP0078131); Cardiolipin Biosynthesis CL(18:0/16:0/18:0/18:0) (SMP0078132); Cardiolipin Biosynthesis CL(18:0/16:0/18:0/18:1(11Z)) (SMP0078133); Cardiolipin Biosynthesis CL(18:0/16:0/18:0/18:1(9Z)) (SMP0078134); Cardiolipin Biosynthesis CL(18:0/16:0/18:0/18:2(9Z,12Z)) (SMP0078135); Cardiolipin Biosynthesis CL(18:0/16:0/18:0/20:4(5Z,8Z,11Z,14Z)) (SMP0078136); Cardiolipin Biosynthesis CL(18:0/16:0/18:0/22:5(4Z,7Z,10Z,13Z,16Z)) (SMP0078137); Cardiolipin Biosynthesis CL(18:0/16:0/18:0/22:5(7Z,10Z,13Z,16Z,19Z)) (SMP0078138); Cardiolipin Biosynthesis CL(18:0/16:0/18:0/22:6(4Z,7Z,10Z,13Z,16Z,19Z)) (SMP0078139); Cardiolipin Biosynthesis CL(18:0/16:0/18:1(11Z)/16:0) (SMP0078140); Cardiolipin Biosynthesis CL(18:0/16:0/18:1(11Z)/18:0) (SMP0078141); Cardiolipin Biosynthesis CL(18:0/16:0/18:1(11Z)/18:1(11Z)) (SMP0078142); Cardiolipin Biosynthesis CL(18:0/16:0/18:1(11Z)/18:1(9Z)) (SMP0078143); Cardiolipin Biosynthesis CL(18:0/16:0/18:1(9Z)/16:0) (SMP0078144); Cardiolipin Biosynthesis CL(18:0/16:0/18:1(9Z)/18:0) (SMP0078145); Cardiolipin Biosynthesis CL(18:0/16:0/18:1(9Z)/18:1(11Z)) (SMP0078146); Cardiolipin Biosynthesis CL(18:0/16:0/18:1(9Z)/18:1(9Z)) (SMP0078147); Cardiolipin Biosynthesis CL(18:0/16:0/18:2(9Z,12Z)/16:0) (SMP0078148); Cardiolipin Biosynthesis CL(18:0/16:0/18:2(9Z,12Z)/18:0) (SMP0078149); Cardiolipin Biosynthesis CL(18:0/16:0/18:2(9Z,12Z)/18:2(9Z,12Z)) (SMP0078150); Cardiolipin Biosynthesis CL(18:0/16:0/20:4(5Z,8Z,11Z,14Z)/16:0) (SMP0078151); Cardiolipin Biosynthesis CL(18:0/16:0/20:4(5Z,8Z,11Z,14Z)/18:0) (SMP0078152); Cardiolipin Biosynthesis CL(18:0/16:0/20:4(5Z,8Z,11Z,14Z)/20:4(5Z,8Z,11Z,14Z)) (SMP0078153); Cardiolipin Biosynthesis CL(18:0/16:0/22:5(4Z,7Z,10Z,13Z,16Z)/16:0) (SMP0078154); Cardiolipin Biosynthesis CL(18:0/16:0/22:5(4Z,7Z,10Z,13Z,16Z)/18:0) (SMP0078155); Cardiolipin Biosynthesis CL(18:0/16:0/22:5(4Z,7Z,10Z,13Z,16Z)/22:5(4Z,7Z,10Z,13Z,16Z)) (SMP0078156); Cardiolipin Biosynthesis CL(18:0/16:0/22:5(4Z,7Z,10Z,13Z,16Z)/22:5(7Z,10Z,13Z,16Z,19Z)) (SMP0078157); Cardiolipin Biosynthesis CL(18:0/16:0/22:5(7Z,10Z,13Z,16Z,19Z)/16:0) (SMP0078158); Cardiolipin Biosynthesis CL(18:0/16:0/22:5(7Z,10Z,13Z,16Z,19Z)/18:0) (SMP0078159); Cardiolipin Biosynthesis CL(18:0/16:0/22:5(7Z,10Z,13Z,16Z,19Z)/22:5(4Z,7Z,10Z,13Z,16Z)) (SMP0078160); Cardiolipin Biosynthesis CL(18:0/16:0/22:5(7Z,10Z,13Z,16Z,19Z)/22:5(7Z,10Z,13Z,16Z,19Z)) (SMP0078161); Cardiolipin Biosynthesis CL(18:0/16:0/22:6(4Z,7Z,10Z,13Z,16Z,19Z)/16:0) (SMP0078162); Cardiolipin Biosynthesis CL(18:0/16:0/22:6(4Z,7Z,10Z,13Z,16Z,19Z)/18:0) (SMP0078163); Cardiolipin Biosynthesis CL(18:0/16:0/22:6(4Z,7Z,10Z,13Z,16Z,19Z)/22:6(4Z,7Z,10Z,13Z,16Z,19Z)) (SMP0078164); Cardiolipin Biosynthesis CL(18:0/16:1(9Z)/16:1(9Z)/16:0) (SMP0078165); Cardiolipin Biosynthesis CL(18:0/16:1(9Z)/16:1(9Z)/16:1(9Z)) (SMP0078166); Cardiolipin Biosynthesis CL(18:0/16:1(9Z)/16:1(9Z)/18:0) (SMP0078167); Cardiolipin Biosynthesis CL(18:0/16:1(9Z)/16:1(9Z)/18:1(11Z)) (SMP0078168); Cardiolipin Biosynthesis CL(18:0/16:1(9Z)/16:1(9Z)/18:1(9Z)) (SMP0078169); Cardiolipin Biosynthesis CL(18:0/16:1(9Z)/16:1(9Z)/18:2(9Z,12Z)) (SMP0078170); Cardiolipin Biosynthesis CL(18:0/16:1(9Z)/16:1(9Z)/20:4(5Z,8Z,11Z,14Z)) (SMP0078171); Cardiolipin Biosynthesis CL(18:0/16:1(9Z)/16:1(9Z)/22:5(4Z,7Z,10Z,13Z,16Z)) (SMP0078172); Cardiolipin Biosynthesis CL(18:0/16:1(9Z)/16:1(9Z)/22:5(7Z,10Z,13Z,16Z,19Z)) (SMP0078173); Cardiolipin Biosynthesis CL(18:0/16:1(9Z)/16:1(9Z)/22:6(4Z,7Z,10Z,13Z,16Z,19Z)) (SMP0078174); Cardiolipin Biosynthesis CL(18:0/16:1(9Z)/18:0/16:1(9Z)) (SMP0078175); Cardiolipin Biosynthesis CL(18:0/16:1(9Z)/18:0/18:1(11Z)) (SMP0078176); Cardiolipin Biosynthesis CL(18:0/16:1(9Z)/18:0/18:1(9Z)) (SMP0078177); Cardiolipin Biosynthesis CL(18:0/16:1(9Z)/18:0/18:2(9Z,12Z)) (SMP0078178); Cardiolipin Biosynthesis CL(18:0/16:1(9Z)/18:0/20:4(5Z,8Z,11Z,14Z)) (SMP0078179); Cardiolipin Biosynthesis CL(18:0/16:1(9Z)/18:0/22:5(4Z,7Z,10Z,13Z,16Z)) (SMP0078180); Cardiolipin Biosynthesis CL(18:0/16:1(9Z)/18:0/22:5(7Z,10Z,13Z,16Z,19Z)) (SMP0078181); Cardiolipin Biosynthesis CL(18:0/16:1(9Z)/18:0/22:6(4Z,7Z,10Z,13Z,16Z,19Z)) (SMP0078182); Cardiolipin Biosynthesis CL(18:0/16:1(9Z)/18:1(11Z)/16:1(9Z)) (SMP0078183); Cardiolipin Biosynthesis CL(18:0/16:1(9Z)/18:1(11Z)/18:0) (SMP0078184); Cardiolipin Biosynthesis CL(18:0/16:1(9Z)/18:1(11Z)/18:1(11Z)) (SMP0078185); Cardiolipin Biosynthesis CL(18:0/16:1(9Z)/18:1(11Z)/18:1(9Z)) (SMP0078186); Cardiolipin Biosynthesis CL(18:0/16:1(9Z)/18:1(9Z)/16:1(9Z)) (SMP0078187); Cardiolipin Biosynthesis CL(18:0/16:1(9Z)/18:1(9Z)/18:0) (SMP0078188); Cardiolipin Biosynthesis CL(18:0/16:1(9Z)/18:1(9Z)/18:1(11Z)) (SMP0078189); Cardiolipin Biosynthesis CL(18:0/16:1(9Z)/18:1(9Z)/18:1(9Z)) (SMP0078190); Cardiolipin Biosynthesis CL(18:0/16:1(9Z)/18:2(9Z,12Z)/16:1(9Z)) (SMP0078191); Cardiolipin Biosynthesis CL(18:0/16:1(9Z)/18:2(9Z,12Z)/18:0) (SMP0078192); Cardiolipin Biosynthesis CL(18:0/16:1(9Z)/18:2(9Z,12Z)/18:2(9Z,12Z)) (SMP0078193); Cardiolipin Biosynthesis CL(18:0/16:1(9Z)/20:4(5Z,8Z,11Z,14Z)/16:1(9Z)) (SMP0078194); Cardiolipin Biosynthesis CL(18:0/16:1(9Z)/20:4(5Z,8Z,11Z,14Z)/18:0) (SMP0078195); Cardiolipin Biosynthesis CL(18:0/16:1(9Z)/20:4(5Z,8Z,11Z,14Z)/20:4(5Z,8Z,11Z,14Z)) (SMP0078196); Cardiolipin Biosynthesis CL(18:0/16:1(9Z)/22:5(4Z,7Z,10Z,13Z,16Z)/16:1(9Z)) (SMP0078197); Cardiolipin Biosynthesis CL(18:0/16:1(9Z)/22:5(4Z,7Z,10Z,13Z,16Z)/18:0) (SMP0078198); Cardiolipin Biosynthesis CL(18:0/16:1(9Z)/22:5(4Z,7Z,10Z,13Z,16Z)/22:5(4Z,7Z,10Z,13Z,16Z)) (SMP0078199); Cardiolipin Biosynthesis CL(18:0/16:1(9Z)/22:5(4Z,7Z,10Z,13Z,16Z)/22:5(7Z,10Z,13Z,16Z,19Z)) (SMP0078200); Cardiolipin Biosynthesis CL(18:0/16:1(9Z)/22:5(7Z,10Z,13Z,16Z,19Z)/16:1(9Z)) (SMP0078201); Cardiolipin Biosynthesis CL(18:0/16:1(9Z)/22:5(7Z,10Z,13Z,16Z,19Z)/18:0) (SMP0078202); Cardiolipin Biosynthesis CL(18:0/16:1(9Z)/22:5(7Z,10Z,13Z,16Z,19Z)/22:5(4Z,7Z,10Z,13Z,16Z)) (SMP0078203); Cardiolipin Biosynthesis CL(18:0/16:1(9Z)/22:5(7Z,10Z,13Z,16Z,19Z)/22:5(7Z,10Z,13Z,16Z,19Z)) (SMP0078204); Cardiolipin Biosynthesis CL(18:0/16:1(9Z)/22:6(4Z,7Z,10Z,13Z,16Z,19Z)/16:1(9Z)) (SMP0078205); Cardiolipin Biosynthesis CL(18:0/16:1(9Z)/22:6(4Z,7Z,10Z,13Z,16Z,19Z)/18:0) (SMP0078206); Cardiolipin Biosynthesis CL(18:0/16:1(9Z)/22:6(4Z,7Z,10Z,13Z,16Z,19Z)/22:6(4Z,7Z,10Z,13Z,16Z,19Z)) (SMP0078207); Cardiolipin Biosynthesis CL(18:0/18:0/16:1(9Z)/16:0) (SMP0078208); Cardiolipin Biosynthesis CL(18:0/18:0/16:1(9Z)/16:1(9Z)) (SMP0078209); Cardiolipin Biosynthesis CL(18:0/18:0/16:1(9Z)/18:0) (SMP0078210); Cardiolipin Biosynthesis CL(18:0/18:0/16:1(9Z)/18:1(11Z)) (SMP0078211); Cardiolipin Biosynthesis CL(18:0/18:0/16:1(9Z)/18:1(9Z)) (SMP0078212); Cardiolipin Biosynthesis CL(18:0/18:0/16:1(9Z)/18:2(9Z,12Z)) (SMP0078213); Cardiolipin Biosynthesis CL(18:0/18:0/16:1(9Z)/20:4(5Z,8Z,11Z,14Z)) (SMP0078214); Cardiolipin Biosynthesis CL(18:0/18:0/16:1(9Z)/22:5(4Z,7Z,10Z,13Z,16Z)) (SMP0078215); Cardiolipin Biosynthesis CL(18:0/18:0/16:1(9Z)/22:5(7Z,10Z,13Z,16Z,19Z)) (SMP0078216); Cardiolipin Biosynthesis CL(18:0/18:0/16:1(9Z)/22:6(4Z,7Z,10Z,13Z,16Z,19Z)) (SMP0078217); Cardiolipin Biosynthesis CL(18:0/18:0/18:0/16:1(9Z)) (SMP0078218); Cardiolipin Biosynthesis CL(18:0/18:0/18:0/18:0) (SMP0078219); Cardiolipin Biosynthesis CL(18:0/18:0/18:0/18:1(11Z)) (SMP0078220); Cardiolipin Biosynthesis CL(18:0/18:0/18:0/18:1(9Z)) (SMP0078221); Cardiolipin Biosynthesis CL(18:0/18:0/18:0/18:2(9Z,12Z)) (SMP0078222); Cardiolipin Biosynthesis CL(18:0/18:0/18:0/20:4(5Z,8Z,11Z,14Z)) (SMP0078223); Cardiolipin Biosynthesis CL(18:0/18:0/18:0/22:5(4Z,7Z,10Z,13Z,16Z)) (SMP0078224); Cardiolipin Biosynthesis CL(18:0/18:0/18:0/22:5(7Z,10Z,13Z,16Z,19Z)) (SMP0078225); Cardiolipin Biosynthesis CL(18:0/18:0/18:0/22:6(4Z,7Z,10Z,13Z,16Z,19Z)) (SMP0078226); Cardiolipin Biosynthesis CL(18:0/18:0/18:1(11Z)/16:0) (SMP0078227); Cardiolipin Biosynthesis CL(18:0/18:0/18:1(11Z)/16:1(9Z)) (SMP0078228); Cardiolipin Biosynthesis CL(18:0/18:0/18:1(11Z)/18:0) (SMP0078229); Cardiolipin Biosynthesis CL(18:0/18:0/18:1(11Z)/18:1(11Z)) (SMP0078230); Cardiolipin Biosynthesis CL(18:0/18:0/18:1(11Z)/18:1(9Z)) (SMP0078231); Cardiolipin Biosynthesis CL(18:0/18:0/18:1(11Z)/18:2(9Z,12Z)) (SMP0078232); Cardiolipin Biosynthesis CL(18:0/18:0/18:1(11Z)/20:4(5Z,8Z,11Z,14Z)) (SMP0078233); Cardiolipin Biosynthesis CL(18:0/18:0/18:1(11Z)/22:5(4Z,7Z,10Z,13Z,16Z)) (SMP0078234); Cardiolipin Biosynthesis CL(18:0/18:0/18:1(11Z)/22:5(7Z,10Z,13Z,16Z,19Z)) (SMP0078235); Cardiolipin Biosynthesis CL(18:0/18:0/18:1(11Z)/22:6(4Z,7Z,10Z,13Z,16Z,19Z)) (SMP0078236); Cardiolipin Biosynthesis CL(18:0/18:0/18:1(9Z)/16:0) (SMP0078237); Cardiolipin Biosynthesis CL(18:0/18:0/18:1(9Z)/16:1(9Z)) (SMP0078238); Cardiolipin Biosynthesis CL(18:0/18:0/18:1(9Z)/18:0) (SMP0078239); Cardiolipin Biosynthesis CL(18:0/18:0/18:1(9Z)/18:1(11Z)) (SMP0078240); Cardiolipin Biosynthesis CL(18:0/18:0/18:1(9Z)/18:1(9Z)) (SMP0078241); Cardiolipin Biosynthesis CL(18:0/18:0/18:1(9Z)/18:2(9Z,12Z)) (SMP0078242); Cardiolipin Biosynthesis CL(18:0/18:0/18:1(9Z)/20:4(5Z,8Z,11Z,14Z)) (SMP0078243); Cardiolipin Biosynthesis CL(18:0/18:0/18:1(9Z)/22:5(4Z,7Z,10Z,13Z,16Z)) (SMP0078244); Cardiolipin Biosynthesis CL(18:0/18:0/18:1(9Z)/22:5(7Z,10Z,13Z,16Z,19Z)) (SMP0078245); Cardiolipin Biosynthesis CL(18:0/18:0/18:1(9Z)/22:6(4Z,7Z,10Z,13Z,16Z,19Z)) (SMP0078246); Cardiolipin Biosynthesis CL(18:0/18:0/18:2(9Z,12Z)/16:0) (SMP0078247); Cardiolipin Biosynthesis CL(18:0/18:0/18:2(9Z,12Z)/16:1(9Z)) (SMP0078248); Cardiolipin Biosynthesis CL(18:0/18:0/18:2(9Z,12Z)/18:0) (SMP0078249); Cardiolipin Biosynthesis CL(18:0/18:0/18:2(9Z,12Z)/18:1(11Z)) (SMP0078250); Cardiolipin Biosynthesis CL(18:0/18:0/18:2(9Z,12Z)/18:1(9Z)) (SMP0078251); Cardiolipin Biosynthesis CL(18:0/18:0/18:2(9Z,12Z)/18:2(9Z,12Z)) (SMP0078252); Cardiolipin Biosynthesis CL(18:0/18:0/18:2(9Z,12Z)/20:4(5Z,8Z,11Z,14Z)) (SMP0078253); Cardiolipin Biosynthesis CL(18:0/18:0/18:2(9Z,12Z)/22:5(4Z,7Z,10Z,13Z,16Z)) (SMP0078254); Cardiolipin Biosynthesis CL(18:0/18:0/18:2(9Z,12Z)/22:5(7Z,10Z,13Z,16Z,19Z)) (SMP0078255); Cardiolipin Biosynthesis CL(18:0/18:0/18:2(9Z,12Z)/22:6(4Z,7Z,10Z,13Z,16Z,19Z)) (SMP0078256); Cardiolipin Biosynthesis CL(18:0/18:0/20:4(5Z,8Z,11Z,14Z)/16:0) (SMP0078257); Cardiolipin Biosynthesis CL(18:0/18:0/20:4(5Z,8Z,11Z,14Z)/16:1(9Z)) (SMP0078258); Cardiolipin Biosynthesis CL(18:0/18:0/20:4(5Z,8Z,11Z,14Z)/18:0) (SMP0078259); Cardiolipin Biosynthesis CL(18:0/18:0/20:4(5Z,8Z,11Z,14Z)/18:1(11Z)) (SMP0078260); Cardiolipin Biosynthesis CL(18:0/18:0/20:4(5Z,8Z,11Z,14Z)/18:1(9Z)) (SMP0078261); Cardiolipin Biosynthesis CL(18:0/18:0/20:4(5Z,8Z,11Z,14Z)/18:2(9Z,12Z)) (SMP0078262); Cardiolipin Biosynthesis CL(18:0/18:0/20:4(5Z,8Z,11Z,14Z)/20:4(5Z,8Z,11Z,14Z)) (SMP0078263); Cardiolipin Biosynthesis CL(18:0/18:0/20:4(5Z,8Z,11Z,14Z)/22:5(4Z,7Z,10Z,13Z,16Z)) (SMP0078264); Cardiolipin Biosynthesis CL(18:0/18:0/20:4(5Z,8Z,11Z,14Z)/22:5(7Z,10Z,13Z,16Z,19Z)) (SMP0078265); Cardiolipin Biosynthesis CL(18:0/18:0/20:4(5Z,8Z,11Z,14Z)/22:6(4Z,7Z,10Z,13Z,16Z,19Z)) (SMP0078266); Cardiolipin Biosynthesis CL(18:0/18:0/22:5(4Z,7Z,10Z,13Z,16Z)/16:0) (SMP0078267); Cardiolipin Biosynthesis CL(18:0/18:0/22:5(4Z,7Z,10Z,13Z,16Z)/16:1(9Z)) (SMP0078268); Cardiolipin Biosynthesis CL(18:0/18:0/22:5(4Z,7Z,10Z,13Z,16Z)/18:0) (SMP0078269); Cardiolipin Biosynthesis CL(18:0/18:0/22:5(4Z,7Z,10Z,13Z,16Z)/18:1(11Z)) (SMP0078270); Cardiolipin Biosynthesis CL(18:0/18:0/22:5(4Z,7Z,10Z,13Z,16Z)/18:1(9Z)) (SMP0078271); Cardiolipin Biosynthesis CL(18:0/18:0/22:5(4Z,7Z,10Z,13Z,16Z)/18:2(9Z,12Z)) (SMP0078272); Cardiolipin Biosynthesis CL(18:0/18:0/22:5(4Z,7Z,10Z,13Z,16Z)/20:4(5Z,8Z,11Z,14Z)) (SMP0078273); Cardiolipin Biosynthesis CL(18:0/18:0/22:5(4Z,7Z,10Z,13Z,16Z)/22:5(4Z,7Z,10Z,13Z,16Z)) (SMP0078274); Cardiolipin Biosynthesis CL(18:0/18:0/22:5(4Z,7Z,10Z,13Z,16Z)/22:5(7Z,10Z,13Z,16Z,19Z)) (SMP0078275); Cardiolipin Biosynthesis CL(18:0/18:0/22:5(4Z,7Z,10Z,13Z,16Z)/22:6(4Z,7Z,10Z,13Z,16Z,19Z)) (SMP0078276); Cardiolipin Biosynthesis CL(18:0/18:0/22:5(7Z,10Z,13Z,16Z,19Z)/16:0) (SMP0078277); Cardiolipin Biosynthesis CL(18:0/18:0/22:5(7Z,10Z,13Z,16Z,19Z)/16:1(9Z)) (SMP0078278); Cardiolipin Biosynthesis CL(18:0/18:0/22:5(7Z,10Z,13Z,16Z,19Z)/18:0) (SMP0078279); Cardiolipin Biosynthesis CL(18:0/18:0/22:5(7Z,10Z,13Z,16Z,19Z)/18:1(11Z)) (SMP0078280); Cardiolipin Biosynthesis CL(18:0/18:0/22:5(7Z,10Z,13Z,16Z,19Z)/18:1(9Z)) (SMP0078281); Cardiolipin Biosynthesis CL(18:0/18:0/22:5(7Z,10Z,13Z,16Z,19Z)/18:2(9Z,12Z)) (SMP0078282); Cardiolipin Biosynthesis CL(18:0/18:0/22:5(7Z,10Z,13Z,16Z,19Z)/20:4(5Z,8Z,11Z,14Z)) (SMP0078283); Cardiolipin Biosynthesis CL(18:0/18:0/22:5(7Z,10Z,13Z,16Z,19Z)/22:5(4Z,7Z,10Z,13Z,16Z)) (SMP0078284); Cardiolipin Biosynthesis CL(18:0/18:0/22:5(7Z,10Z,13Z,16Z,19Z)/22:5(7Z,10Z,13Z,16Z,19Z)) (SMP0078285); Cardiolipin Biosynthesis CL(18:0/18:0/22:5(7Z,10Z,13Z,16Z,19Z)/22:6(4Z,7Z,10Z,13Z,16Z,19Z)) (SMP0078286); Cardiolipin Biosynthesis CL(18:0/18:0/22:6(4Z,7Z,10Z,13Z,16Z,19Z)/16:0) (SMP0078287); Cardiolipin Biosynthesis CL(18:0/18:0/22:6(4Z,7Z,10Z,13Z,16Z,19Z)/16:1(9Z)) (SMP0078288); Cardiolipin Biosynthesis CL(18:0/18:0/22:6(4Z,7Z,10Z,13Z,16Z,19Z)/18:0) (SMP0078289); Cardiolipin Biosynthesis CL(18:0/18:0/22:6(4Z,7Z,10Z,13Z,16Z,19Z)/18:1(11Z)) (SMP0078290); Cardiolipin Biosynthesis CL(18:0/18:0/22:6(4Z,7Z,10Z,13Z,16Z,19Z)/18:1(9Z)) (SMP0078291); Cardiolipin Biosynthesis CL(18:0/18:0/22:6(4Z,7Z,10Z,13Z,16Z,19Z)/18:2(9Z,12Z)) (SMP0078292); Cardiolipin Biosynthesis CL(18:0/18:0/22:6(4Z,7Z,10Z,13Z,16Z,19Z)/20:4(5Z,8Z,11Z,14Z)) (SMP0078293); Cardiolipin Biosynthesis CL(18:0/18:0/22:6(4Z,7Z,10Z,13Z,16Z,19Z)/22:5(4Z,7Z,10Z,13Z,16Z)) (SMP0078294); Cardiolipin Biosynthesis CL(18:0/18:0/22:6(4Z,7Z,10Z,13Z,16Z,19Z)/22:5(7Z,10Z,13Z,16Z,19Z)) (SMP0078295); Cardiolipin Biosynthesis CL(18:0/18:0/22:6(4Z,7Z,10Z,13Z,16Z,19Z)/22:6(4Z,7Z,10Z,13Z,16Z,19Z)) (SMP0078296); Cardiolipin Biosynthesis CL(18:0/18:1(11Z)/16:1(9Z)/16:1(9Z)) (SMP0078297); Cardiolipin Biosynthesis CL(18:0/18:1(11Z)/16:1(9Z)/18:0) (SMP0078298); Cardiolipin Biosynthesis CL(18:0/18:1(11Z)/16:1(9Z)/18:1(11Z)) (SMP0078299); Cardiolipin Biosynthesis CL(18:0/18:1(11Z)/16:1(9Z)/18:1(9Z)) (SMP0078300); Cardiolipin Biosynthesis CL(18:0/18:1(11Z)/18:0/18:1(11Z)) (SMP0078301); Cardiolipin Biosynthesis CL(18:0/18:1(11Z)/18:0/18:1(9Z)) (SMP0078302); Cardiolipin Biosynthesis CL(18:0/18:1(11Z)/18:0/18:2(9Z,12Z)) (SMP0078303); Cardiolipin Biosynthesis CL(18:0/18:1(11Z)/18:0/20:4(5Z,8Z,11Z,14Z)) (SMP0078304); Cardiolipin Biosynthesis CL(18:0/18:1(11Z)/18:0/22:5(4Z,7Z,10Z,13Z,16Z)) (SMP0078305); Cardiolipin Biosynthesis CL(18:0/18:1(11Z)/18:0/22:5(7Z,10Z,13Z,16Z,19Z)) (SMP0078306); Cardiolipin Biosynthesis CL(18:0/18:1(11Z)/18:0/22:6(4Z,7Z,10Z,13Z,16Z,19Z)) (SMP0078307); Cardiolipin Biosynthesis CL(18:0/18:1(11Z)/18:1(11Z)/16:0) (SMP0078308); Cardiolipin Biosynthesis CL(18:0/18:1(11Z)/18:1(11Z)/16:1(9Z)) (SMP0078309); Cardiolipin Biosynthesis CL(18:0/18:1(11Z)/18:1(11Z)/18:0) (SMP0078310); Cardiolipin Biosynthesis CL(18:0/18:1(11Z)/18:1(11Z)/18:1(11Z)) (SMP0078311); Cardiolipin Biosynthesis CL(18:0/18:1(11Z)/18:1(11Z)/18:1(9Z)) (SMP0078312); Cardiolipin Biosynthesis CL(18:0/18:1(11Z)/18:1(11Z)/18:2(9Z,12Z)) (SMP0078313); Cardiolipin Biosynthesis CL(18:0/18:1(11Z)/18:1(11Z)/20:4(5Z,8Z,11Z,14Z)) (SMP0078314); Cardiolipin Biosynthesis CL(18:0/18:1(11Z)/18:1(11Z)/22:5(4Z,7Z,10Z,13Z,16Z)) (SMP0078315); Cardiolipin Biosynthesis CL(18:0/18:1(11Z)/18:1(11Z)/22:5(7Z,10Z,13Z,16Z,19Z)) (SMP0078316); Cardiolipin Biosynthesis CL(18:0/18:1(11Z)/18:1(11Z)/22:6(4Z,7Z,10Z,13Z,16Z,19Z)) (SMP0078317); Cardiolipin Biosynthesis CL(18:0/18:1(11Z)/18:1(9Z)/16:0) (SMP0078318); Cardiolipin Biosynthesis CL(18:0/18:1(11Z)/18:1(9Z)/16:1(9Z)) (SMP0078319); Cardiolipin Biosynthesis CL(18:0/18:1(11Z)/18:1(9Z)/18:0) (SMP0078320); Cardiolipin Biosynthesis CL(18:0/18:1(11Z)/18:1(9Z)/18:1(11Z)) (SMP0078321); Cardiolipin Biosynthesis CL(18:0/18:1(11Z)/18:1(9Z)/18:1(9Z)) (SMP0078322); Cardiolipin Biosynthesis CL(18:0/18:1(11Z)/18:1(9Z)/18:2(9Z,12Z)) (SMP0078323); Cardiolipin Biosynthesis CL(18:0/18:1(11Z)/18:1(9Z)/20:4(5Z,8Z,11Z,14Z)) (SMP0078324); Cardiolipin Biosynthesis CL(18:0/18:1(11Z)/18:1(9Z)/22:5(4Z,7Z,10Z,13Z,16Z)) (SMP0078325); Cardiolipin Biosynthesis CL(18:0/18:1(11Z)/18:1(9Z)/22:5(7Z,10Z,13Z,16Z,19Z)) (SMP0078326); Cardiolipin Biosynthesis CL(18:0/18:1(11Z)/18:1(9Z)/22:6(4Z,7Z,10Z,13Z,16Z,19Z)) (SMP0078327); Cardiolipin Biosynthesis CL(18:0/18:1(11Z)/18:2(9Z,12Z)/18:0) (SMP0078328); Cardiolipin Biosynthesis CL(18:0/18:1(11Z)/18:2(9Z,12Z)/18:1(11Z)) (SMP0078329); Cardiolipin Biosynthesis CL(18:0/18:1(11Z)/18:2(9Z,12Z)/18:1(9Z)) (SMP0078330); Cardiolipin Biosynthesis CL(18:0/18:1(11Z)/18:2(9Z,12Z)/18:2(9Z,12Z)) (SMP0078331); Cardiolipin Biosynthesis CL(18:0/18:1(11Z)/20:4(5Z,8Z,11Z,14Z)/18:0) (SMP0078332); Cardiolipin Biosynthesis CL(18:0/18:1(11Z)/20:4(5Z,8Z,11Z,14Z)/18:1(11Z)) (SMP0078333); Cardiolipin Biosynthesis CL(18:0/18:1(11Z)/20:4(5Z,8Z,11Z,14Z)/18:1(9Z)) (SMP0078334); Cardiolipin Biosynthesis CL(18:0/18:1(11Z)/20:4(5Z,8Z,11Z,14Z)/20:4(5Z,8Z,11Z,14Z)) (SMP0078335); Cardiolipin Biosynthesis CL(18:0/18:1(11Z)/22:5(4Z,7Z,10Z,13Z,16Z)/18:0) (SMP0078336); Cardiolipin Biosynthesis CL(18:0/18:1(11Z)/22:5(4Z,7Z,10Z,13Z,16Z)/18:1(11Z)) (SMP0078337); Cardiolipin Biosynthesis CL(18:0/18:1(11Z)/22:5(4Z,7Z,10Z,13Z,16Z)/18:1(9Z)) (SMP0078338); Cardiolipin Biosynthesis CL(18:0/18:1(11Z)/22:5(4Z,7Z,10Z,13Z,16Z)/22:5(4Z,7Z,10Z,13Z,16Z)) (SMP0078339); Cardiolipin Biosynthesis CL(18:0/18:1(11Z)/22:5(4Z,7Z,10Z,13Z,16Z)/22:5(7Z,10Z,13Z,16Z,19Z)) (SMP0078340); Cardiolipin Biosynthesis CL(18:0/18:1(11Z)/22:5(7Z,10Z,13Z,16Z,19Z)/18:0) (SMP0078341); Cardiolipin Biosynthesis CL(18:0/18:1(11Z)/22:5(7Z,10Z,13Z,16Z,19Z)/18:1(11Z)) (SMP0078342); Cardiolipin Biosynthesis CL(18:0/18:1(11Z)/22:5(7Z,10Z,13Z,16Z,19Z)/18:1(9Z)) (SMP0078343); Cardiolipin Biosynthesis CL(18:0/18:1(11Z)/22:5(7Z,10Z,13Z,16Z,19Z)/22:5(4Z,7Z,10Z,13Z,16Z)) (SMP0078344); Cardiolipin Biosynthesis CL(18:0/18:1(11Z)/22:5(7Z,10Z,13Z,16Z,19Z)/22:5(7Z,10Z,13Z,16Z,19Z)) (SMP0078345); Cardiolipin Biosynthesis CL(18:0/18:1(11Z)/22:6(4Z,7Z,10Z,13Z,16Z,19Z)/18:0) (SMP0078346); Cardiolipin Biosynthesis CL(18:0/18:1(11Z)/22:6(4Z,7Z,10Z,13Z,16Z,19Z)/18:1(11Z)) (SMP0078347); Cardiolipin Biosynthesis CL(18:0/18:1(11Z)/22:6(4Z,7Z,10Z,13Z,16Z,19Z)/18:1(9Z)) (SMP0078348); Cardiolipin Biosynthesis CL(18:0/18:1(11Z)/22:6(4Z,7Z,10Z,13Z,16Z,19Z)/22:6(4Z,7Z,10Z,13Z,16Z,19Z)) (SMP0078349); Cardiolipin Biosynthesis CL(18:0/18:1(9Z)/16:1(9Z)/16:1(9Z)) (SMP0078350); Cardiolipin Biosynthesis CL(18:0/18:1(9Z)/16:1(9Z)/18:0) (SMP0078351); Cardiolipin Biosynthesis CL(18:0/18:1(9Z)/16:1(9Z)/18:1(11Z)) (SMP0078352); Cardiolipin Biosynthesis CL(18:0/18:1(9Z)/16:1(9Z)/18:1(9Z)) (SMP0078353); Cardiolipin Biosynthesis CL(18:0/18:1(9Z)/18:0/18:1(9Z)) (SMP0078354); Cardiolipin Biosynthesis CL(18:0/18:1(9Z)/18:0/18:2(9Z,12Z)) (SMP0078355); Cardiolipin Biosynthesis CL(18:0/18:1(9Z)/18:0/20:4(5Z,8Z,11Z,14Z)) (SMP0078356); Cardiolipin Biosynthesis CL(18:0/18:1(9Z)/18:0/22:5(4Z,7Z,10Z,13Z,16Z)) (SMP0078357); Cardiolipin Biosynthesis CL(18:0/18:1(9Z)/18:0/22:5(7Z,10Z,13Z,16Z,19Z)) (SMP0078358); Cardiolipin Biosynthesis CL(18:0/18:1(9Z)/18:0/22:6(4Z,7Z,10Z,13Z,16Z,19Z)) (SMP0078359); Cardiolipin Biosynthesis CL(18:0/18:1(9Z)/18:1(11Z)/16:0) (SMP0078360); Cardiolipin Biosynthesis CL(18:0/18:1(9Z)/18:1(11Z)/16:1(9Z)) (SMP0078361); Cardiolipin Biosynthesis CL(18:0/18:1(9Z)/18:1(11Z)/18:0) (SMP0078362); Cardiolipin Biosynthesis CL(18:0/18:1(9Z)/18:1(11Z)/18:1(11Z)) (SMP0078363); Cardiolipin Biosynthesis CL(18:0/18:1(9Z)/18:1(11Z)/18:1(9Z)) (SMP0078364); Cardiolipin Biosynthesis CL(18:0/18:1(9Z)/18:1(11Z)/18:2(9Z,12Z)) (SMP0078365); Cardiolipin Biosynthesis CL(18:0/18:1(9Z)/18:1(11Z)/20:4(5Z,8Z,11Z,14Z)) (SMP0078366); Cardiolipin Biosynthesis CL(18:0/18:1(9Z)/18:1(11Z)/22:5(4Z,7Z,10Z,13Z,16Z)) (SMP0078367); Cardiolipin Biosynthesis CL(18:0/18:1(9Z)/18:1(11Z)/22:5(7Z,10Z,13Z,16Z,19Z)) (SMP0078368); Cardiolipin Biosynthesis CL(18:0/18:1(9Z)/18:1(11Z)/22:6(4Z,7Z,10Z,13Z,16Z,19Z)) (SMP0078369); Cardiolipin Biosynthesis CL(18:0/18:1(9Z)/18:1(9Z)/16:0) (SMP0078370); Cardiolipin Biosynthesis CL(18:0/18:1(9Z)/18:1(9Z)/16:1(9Z)) (SMP0078371); Cardiolipin Biosynthesis CL(18:0/18:1(9Z)/18:1(9Z)/18:0) (SMP0078372); Cardiolipin Biosynthesis CL(18:0/18:1(9Z)/18:1(9Z)/18:1(11Z)) (SMP0078373); Cardiolipin Biosynthesis CL(18:0/18:1(9Z)/18:1(9Z)/18:1(9Z)) (SMP0078374); Cardiolipin Biosynthesis CL(18:0/18:1(9Z)/18:1(9Z)/18:2(9Z,12Z)) (SMP0078375); Cardiolipin Biosynthesis CL(18:0/18:1(9Z)/18:1(9Z)/20:4(5Z,8Z,11Z,14Z)) (SMP0078376); Cardiolipin Biosynthesis CL(18:0/18:1(9Z)/18:1(9Z)/22:5(4Z,7Z,10Z,13Z,16Z)) (SMP0078377); Cardiolipin Biosynthesis CL(18:0/18:1(9Z)/18:1(9Z)/22:5(7Z,10Z,13Z,16Z,19Z)) (SMP0078378); Cardiolipin Biosynthesis CL(18:0/18:1(9Z)/18:1(9Z)/22:6(4Z,7Z,10Z,13Z,16Z,19Z)) (SMP0078379); Cardiolipin Biosynthesis CL(18:0/18:1(9Z)/18:2(9Z,12Z)/18:0) (SMP0078380); Cardiolipin Biosynthesis CL(18:0/18:1(9Z)/18:2(9Z,12Z)/18:1(11Z)) (SMP0078381); Cardiolipin Biosynthesis CL(18:0/18:1(9Z)/18:2(9Z,12Z)/18:1(9Z)) (SMP0078382); Cardiolipin Biosynthesis CL(18:0/18:1(9Z)/18:2(9Z,12Z)/18:2(9Z,12Z)) (SMP0078383); Cardiolipin Biosynthesis CL(18:0/18:1(9Z)/20:4(5Z,8Z,11Z,14Z)/18:0) (SMP0078384); Cardiolipin Biosynthesis CL(18:0/18:1(9Z)/20:4(5Z,8Z,11Z,14Z)/18:1(11Z)) (SMP0078385); Cardiolipin Biosynthesis CL(18:0/18:1(9Z)/20:4(5Z,8Z,11Z,14Z)/18:1(9Z)) (SMP0078386); Cardiolipin Biosynthesis CL(18:0/18:1(9Z)/20:4(5Z,8Z,11Z,14Z)/20:4(5Z,8Z,11Z,14Z)) (SMP0078387); Cardiolipin Biosynthesis CL(18:0/18:1(9Z)/22:5(4Z,7Z,10Z,13Z,16Z)/18:0) (SMP0078388); Cardiolipin Biosynthesis CL(18:0/18:1(9Z)/22:5(4Z,7Z,10Z,13Z,16Z)/18:1(11Z)) (SMP0078389); Cardiolipin Biosynthesis CL(18:0/18:1(9Z)/22:5(4Z,7Z,10Z,13Z,16Z)/18:1(9Z)) (SMP0078390); Cardiolipin Biosynthesis CL(18:0/18:1(9Z)/22:5(4Z,7Z,10Z,13Z,16Z)/22:5(4Z,7Z,10Z,13Z,16Z)) (SMP0078391)